monomethyl phthalate
Xenopus tropicalis, Comparative Toxicogenomics Database, MeSH C517284

Monomethyl phthalate affects the expression of mRNA:
- AATF, ABCA1, ABCB11, ABCB4, ABCB9, ABCC4, ABCG5, ABCG8, ACAT1, ACAT2, ACER1, ACOD1, ACOT2, ACSS1, ACTA1, ADAM10, ADAMTS2, ADCY1, ADCY6, ADCY7, ADH1C, ADNP, ADRB2, AGO2, AGTR2, AHR, AHRR, AK2, AKIRIN2, AKR1C1, AKR1D1, ALDH1A2, ALDH1A3, ALDH7A1, ALDOA, ALDOC, ALK, ALOX5, ALPI, ALS2, AMD1, AMELX, AMOT, AMY2A, ANAPC4, ANGPT2, ANPEP, ANXA2, ANXA6, AOC3, AOX1, AOX4, APBA1, APC, APOB, AQP2, AQP5, AQP7, ARAF, ARC, ARF6, ARFGEF2, ARHGAP31, ARHGAP5, ARID1A, ASAH1, ASAH2, ASF1A, ASPM, ASPN, ASZ1, ATMIN, ATOH8, ATP1A2, ATP4A, ATP5PO.S, ATP6AP2, ATP6V1A, ATP6V1H, ATR, AXL, B3GALT2, B4GALT5, BAG3, BAZ1B, BCAR3, BCKDK, BCO1, BCR, BDKRB2, BDNF, BEST1, BET1, BFSP1, BHLHE41, BIN1, BIRC5, BLNK, BMP1, BMP6, BMPER, BRAF, BRS3, BSG, BTK, C1GALT1, CA12, CABIN1, CACNB2, CAD, CAPNS1, CARD9, CARTPT, CASP7, CASR, CBL, CCN2, CCN4A, CCNB1, CCNB2, CCND1, CCNL2, CCNO, CCR6, CD247, CD38, CD9, CDA, CDC20, CDC25A, CDC27, CDH11, CDH2, CDK1, CDK10, CDK11B, CDK2, CDK4, CDK5, CDK8, CDT1, CEBPE, CEL, CENPF, CEP290, CERK, CES2, CFL2, CH25H, CHD7 (PMID 26924002)
- CHRAC1, CHST11, CHST15, CHST2, CHST4, CKB, CKM, CLCN3, CLDN4, CLEC3B, CLIC1, CLIP1, CLMP, CLNS1A, CMKLR1, CNBP, CNDP2, COL13A1, COL1A1, COL2A1, COL9A3, COMMD1, COPS4, COPS8, COX5B, CPB1, CPEB1, CPT1A, CREBBP, CRYGB, CRYGD, CSRP1, CTHRC1, CTNNB1, CTNND1, CTRB1, CTSC, CTSV, CUBN, CUL3, CUL4A, CUX1, CYB5A, CYLD, CYP2A13, CYP2A6, CYP2C8, CYP2F1, CYP46A1, DAB2, DAZL, DCLRE1B, DCP2, DCT, DDB2, DEDD, DEGS2, DGKH, DHCR24, DHX34, DHX9, DICER1, DIO1, DIO2, DKK2, DLG1, DLL1, DLX5, DMAP1, DMRT1, DMRTA1, DNASE1, DNTT, DOC2A, DOT1L, DPP6, DRAP1, DRD1, DRG2, DSP, DTX1, DUOX1, DUSP5, DUSP6, DVL1, DYRK1A, E2F4, E2F8, ECEL1, EEA1, EED, EEF1A2, EFEMP1, EFEMP2, EFHD2, EGR1, EIF2S2, EIF3A, EIF6, ELF3, ELK1, EME1, EN2, ENO1, ENOSF1, EPHA3, EPHB4, ERBB2, ERBB3, ERF, ERP29, ESPL1, ESRRA, EXOC6, EXOSC10, EZH2, F7, FABP7, FAM110C, FAM3C, FANCA, FBP1, FBXW7, FDPS, FDXR, FER, FGF4, FGF9, FGFR4, FLT1, FMO1, FMO3, FOS, FOSL1, FOXC1, FOXF1, FOXI3, FOXJ1, FOXL1, FSCN1, FTH1, FUT8, FXR1, FZR1, G3BP1, GAB1, GADD45GIP1, GALNS, GALR1, GBP1 (PMID 26924002)
- GBP4, GBP6, GDF9, GFI1B, GHR, GINS3, GJA1, GJA3, GJB1, GLI2, GLOD4, GLRX3, GMNN, GNRHR, GPC3, GPER1, GPLD1, GPR83, GPR84, GRIA1, GRIA3, GRN, GSK3B, GSN, GSTT1, GSTZ1, GTF2A1L, GTF2I, GTF2IRD1, GUCY1A1, H2AX, H3C13, H6PD, HAL, HAS1, HBZ, HDAC1, HDAC3, HDAC4, HDAC7, HES5, HINT1, HIP1, HK2, HLA-DQA2, HMGCR, HNF1B, HOXB3, HOXB6, HRH3, HSD17B1, HSD17B10, HSD17B4, HSPA9, HTRA3, IFIT5, IFT88, IGF2R, IGFBP5, IL16, ING2, INHBC, INO80, INPP1, INPP5D, INSIG1, IRAK1, IRAK4, IRF6, IRF9, ITGA7, ITGB7, ITPA, ITPR1, ITPR2, ITPR3, JARID2, JUND, JUP, KAL1, KCNA2, KCNAB2, KCND1, KCNH3, KCNJ3, KCNMB3, KCNQ1, KDM4A, KDM4C, KDM6A, KDM8, KIAA0319, KIF11, KIF1B, KIN, KISS1, KL, KLF15, KLF2, KLF9, KPNA2, KRT10, KRT14, KRT17, KRT18, KRT19, KRT3, KRT4, KRT75, LAMA3, LAMA4, LARP1, LATS1, LBX1, LCP1, LGALS9, LGR4, LHX3, LIMK1, LIN28A, LMNB1, LMNB2, LMX1A, LNPEP, LORICRIN, LOXL2, LOXL4, LPCAT4, LPL, LRRC4, LRRK2, LTBP1, LTF, LZTR1, MAEA, MAOB, MAP2K4, MAP3K5, MAPK12, MAPK4, MAPK6, MARS1, MAST2, MAT2A, MAX, MAZ, MBOAT4, MCM4, MCM7, MCM8 (PMID 26924002)
- MCMBP, MCOLN1, MED1, MED13L, MED19, MED21, MED28, MEF2D, MELTF, MESD, MFN1, MFN2, MFSD4B, MIP, MLH1, MMEL1, MMP15, MMP17, MMP21, MOS, MPG, MPRIP, MRC2, MSH2, MSH6, MSN, MTHFR, MTIF2, MTNR1A, MTX1, MUC5AC, MXD4, MYF5, MYF6, MYH1, MYH4, MYL1, MYOC, MYOD1, MYST2, NAA10, NAGA, NAGS, NAP1L1, NARS2, NCF1, NCOA2, NCOA3, NCOR1, NCOR2, NDFIP1, NDRG1, NEDD9, NEK2, NELL1, NEUROD1, NFATC4, NFIL3, NFKBIZ, NID2, NKX2-1, NLRC4, NNMT, NOA1, NOG, NOS3, NOX1, NPLOC4, NPR2, NPTX2, NPY1R, NQO1, NR1H2, NR2C2, NTN4, NTRK1, NUB1, NUCB2, NUP133, NXF1, OCM, ODC1, OLFM4, OLIG2, OPTN, ORC6, OSBPL3, OTOF, P2RY12, P2RY2, P2RY4, P4HB, PA2G4, PABPN1, PAG1, PAH, PAQR8, PARD3, PARG, PAWR, PAX3, PAXIP1, PBRM1, PC, PCDH8, PCK1, PCK2, PDCD4, PDE4D, PDE5A, PDGFRB, PDIA3, PDIA6, PDLIM5, PER2, PFN2, PGGT1B, PGR, PGS1, PHGDH, PIK3C3, PIK3CA, PIK3R3, PINX1, PIP5K1B, PITRM1, PKD2L1, PKM, PLA2G12B, PLAAT3, PLAG1, PLCD4, PLCE1, PLOD3, PLS3, PLXNC1, PMEPA1, PMS1, PNN, PNPLA6, PNPT1, PNRC2, POLI, POLL, POLR2F, PPL, PPM1G, PPP1CA, PPP2R1B, PPP2R3B (PMID 26924002)
- PPP4C, PPP6R3, PRDM16, PRDX1, PRIM1, PRKCI, PRKCQ, PRKG1, PRMT1, PROM1, PRSS8, PSMA2, PSMB4, PSMF1, PTGER2, PTPN6, PURA, PXDN, QSOX1, RAB11B, RAB3D, RAB5A, RAB9A, RABEP1, RAC3, RAD17, RAD51C, RAD51D, RAD52, RALA, RB1CC1, RBBP4, RBM22, RCN1, RDH10, REG4, REM1, REST, RET, RFC4, RGCC, RGN, RGS13, RHEB, RHOU, RIPK4, RNF111, RNF114, RNF2, RNF4, RNF7, RPA1, RPL10, RPL11, RPL18A, RPL21, RPS27, RPS6KA3, RPS6KB1, RPSA, RRM2, RRM2B, RSAD2, RUNX1, RUNX2, SALL4, SAT1, SCARB2, SCN2A, SCN8A, SCNN1B, SDC3, SEC14L2, SELENOP1, SEMA3E, SEPTIN5, SEPW1, SERINC3, SERPINB6, SETDB2, SFTPD, SGCA, SGK3, SGPL1, SHOX, SIAH1, SIGMAR1, SIX3, SKI, SKIL, SLC11A2, SLC12A2, SLC12A4, SLC12A6, SLC15A2, SLC16A7, SLC19A1, SLC19A3, SLC1A3, SLC22A6, SLC25A20, SLC26A6, SLC2A12, SLC2A2, SLC30A1, SLC38A1, SLC4A4, SLC5A8, SLC6A1, SLC9A2, SLC9A3R1, SLC9A5, SLU7, SMAD2, SMAD6, SMARCA1, SMARCB1, SMARCC1, SMARCE1, SMTN, SNAI2, SNAP25, SNCG, SNX1, SOCS1, SOCS7, SORT1, SOX11, SOX17, SOX6, SP3, SP7, SPRED1, SPRN, SPRY2, SPTB, SRD5A1, SSTR1, ST14, ST3GAL4, ST3GAL5, ST3GAL6, STAB1, STAT1, STAT5B, STK4, STN1, STX3, STX6, STXBP3 (PMID 26924002)
- SUB1, SUGP1, SULT1C4, SULT2B1, SUPT5H, SUZ12, SWAP70, SYK, SYP, SYT1, SYT12, SYT2, SYVN1, TAAR1, TACC1, TAF7, TAGLN, TARDBP, TBC1D4, TBR1, TCF12, TCF20, TEAD1, TENT2, TFAP2A, TFB2M, TFDP1, TGFBI, TGFBR1, THAP11, THRA, TIAM1, TIMP1, TLK1, TLN1, TLR1, TLX1, TMEM182, TNFAIP6, TNFAIP8, TNFRSF19, TNKS2, TNNI3, TOP1, TOP3A, TOX2, TP53I3, TPCN1, TPM3, TPMT, TRA2B, TRAF3IP2, TRAF5, TRERF1, TRHR, TRPC3, TRPC4, TRPM6, TSC1, TSC22D1, TUBA4A, TUBB, TUSC3, TWIST1, TWIST2, TXNRD3, TYRP1, UACA, UBA6, UBE2I, UBR2, UCHL3, UNC45B, UNC93B1, UPP1, USP4, UTS2R, VAPB, VAV2, VBP1, VEGFD, VIRMA, VPREB1, VPS4B, VRK1, VTI1B, WAS, WDHD1, WDR5, WDR62, WEE1, WNT11, XPC, XRCC6, YBX1, YIPF1, YIPF5, YY1, ZAR1L, ZIC1, ZP4, ZPR1 (PMID 26924002)

Monomethyl phthalate results in increased expression of mRNA:
- ABCC5, ABCG2, ACR, ACTR2, ACTR3, ADH1B, ADORA1, ALDH1A1, ANK2, AQP1, AQP9, C1QBP, C3, CALD1, CAPN1, CCK, CFP, CP, CRP, CRYAB, CTSB, CTSD, CTSE, CTSS, CYP1B1, CYP2D6, CYP3A4, CYP4B1, DNASE1L3, DPP4, EIF2AK2, ENGASE, ERCC1, F10, FGF23, GBA3, GPX1, GPX3, GPX4, GSTA1, GSTM1, GSTP1, GZMA, HGF, HSP90B1, HSPA8, HTRA1, JUN, KMT2A, MMP9, MYB, NEU1, NNT, PNLIPRP2, POLD1, POT1, PPARA, PPARGC1B, PRSS2, PTGR1, RAD51, REN, SELS, SIRT1, SLC22A8, SLC26A4, SPARC, TOP2B, TXN, UCP2, XDH (PMID 26924002)

Monomethyl phthalate results in decreased expression of mRNA:
- A2M, ABCC3, BECN1, CADPS, CAPN2, CELA1, CFD, CHST14, CPA1, CRH, CTSK, CYP17A1, FAAH, FCN1, FOXO3, GLRX, GSTA4, HTT, IGF1, ITGA2B, ITGA6, ITGB2, MAN1A2, MASP1, MGAM, MMP1, MSX1, NR1I2, NTS, OPRK1, PCSK1, PDIA4, PNLIP, PRDX4, PRDX6, SERPINE1, SERPINF2, SLC5A1, SOD1, STAT3, TST, VIM, VIP (PMID 26924002)
